MNXR191382: (+)-epi-isozizaene,reduced-ferredoxin:oxygen oxidoreductase (5-hydroxylating)

Reaction: 4 Reduced [2Fe-2S] ferredoxin (MNXM1096341) + (+)-epi-isozizaene (MNXM727899) + 2 O2 (MNXM735438) = 4 Oxidized [2Fe-2S] ferredoxin (MNXM1096342) + albaflavenone (MNXM732082) + 3 H2O (WATER)
Not balanced or not checked.
Compounds:
- Reduced [2Fe-2S] ferredoxin (MNXM1096341; keggC:C22150)
- (+)-epi-isozizaene (MNXM727899; chebi:51458), C15H24, charge 0, SMILES CC1=C2CC[C@H](C)[C@]23CC[C@@H](C3)C1(C)C
- O2 (MNXM735438; chebi:15379), O2, charge 0, SMILES O=O
- Oxidized [2Fe-2S] ferredoxin (MNXM1096342; keggC:C22151)
- albaflavenone (MNXM732082; chebi:51460), C15H22O, charge 0, SMILES CC1=C2C(=O)C[C@H](C)[C@]23CC[C@@H](C3)C1(C)C
- H2O (WATER; mnx:WATER), H2O, charge 0, SMILES [H]O[H]
EC numbers: 1.14.15.39 (epi-isozizaene 5-monooxygenase)

The same reaction in each source database:
- KEGG R10072 ((+)-epi-isozizaene,reduced-ferredoxin:oxygen oxidoreductase (5-hydroxylating)): (+)-epi-Isozizaene + 4 Reduced [2Fe-2S] ferredoxin + 4 H+ + 2 Oxygen <=> Albaflavenone + 4 Oxidized [2Fe-2S] ferredoxin + 3 H2O
